Zfp207 (MGI:MGI:1340045)
GO-CAM causal activity model. Organism: Mus musculus.

Annotated activities:
- Zfp207 has heparin binding [direct assay: PMID 9832628]
Other statements:
- Zfp207 (located in nucleus) [direct assay: PMID 9832628]